Relations of Homo sapiens B4GALT1 in KEGG, through Pathway Commons
These relations were computed from reaction records, so a cited paper may support only one of the underlying steps.

B4GALT1 catalyses a step that follows the step catalysed by GBA3 [PMID 11389701, 11947697]; PLOD3; TREH.
B4GALT1 catalyses a step that precedes the step catalysed by AK3; B3GLCT; ENTPD3; ENTPD5; EXTL3; GBGT1; GCNT3 [PMID 9915862, 12763019]; GCNT4; GXYLT1; LFNG; MGAT5B; OGT; PLOD3; PNPT1; POGLUT1; POMGNT1.